Organism: Mus musculus

Receptors in cell-cell communication lists:
- Cdon (Cell adhesion molecule-related/down-regulated by oncogenes): listed by Baccin 2020, OmniPath ligrecextra, Skelly 2018; secreted ligand; curators' verdict: incorrect; PMID 15520228
- Neo1 (Neogenin): listed by Baccin 2020, OmniPath ligrecextra, Skelly 2018; secreted ligand; curators' verdict: incorrect

Ligand: Tbc1d24
Protein name: TBC1 domain family member 24